MNXR186998: glutathione gamma-glutamate hydrolase

Reaction: L-glutamate + S-bimane-L-cysteinylglycine = (glutathion-S-yl)-bimane + H2O
Mass and charge balanced.
Compounds:
- L-glutamate (MNXM741173; chebi:29985), C5H8NO4, charge -1, SMILES [NH3+][C@@H](CCC(=O)[O-])C(=O)[O-]
- S-bimane-L-cysteinylglycine (MNXM818975; metacycM:CPD-21166), C15H20N4O5S, charge 0, SMILES CC1=C(C)N2C(CSC[C@H]([NH3+])C(=O)NCC(=O)[O-])=C(C)C(=O)N2C1=O
- (glutathion-S-yl)-bimane (MNXM818970; metacycM:CPD-21160), C20H26N5O8S, charge -1, SMILES CC1=C(C)N2C(CSC[C@H](NC(=O)CC[C@H]([NH3+])C(=O)[O-])C(=O)NCC(=O)[O-])=C(C)C(=O)N2C1=O
- H2O (WATER; mnx:WATER), H2O, charge 0, SMILES [H]O[H]
EC numbers: 3.4.19.13 (glutathione gamma-glutamate hydrolase)

The same reaction in each source database:
- MetaCyc RXN-19572: (glutathion-S-yl)-bimane + H2O => S-bimane-L-cysteinylglycine + L-glutamate
- ModelSEED rxn46659: H2O + (glutathion-S-yl)-bimane = L-Glutamate + S-bimane-L-cysteinylglycine
